Compound: 1,2-Campholide
KEGG compound C02108

[Properties]
- Formula: C10H16O2
- Exact mass: 168.1150
- Mol weight: 168.23

[Classification]
- Lipids > PR  Prenol lipids > PR01 Isoprenoids > PR0102 C10 isoprenoids (monoterpenes) > PR010212 Bicyclic monoterpenoids

[Cross-references]
- PubChem: 5190
- LIPIDMAPS: LMPR0102120043
- KNApSAcK: C00000834
- NIKKAJI: J1.370.200D
